# FOXC2 (forkhead box C2)

Organism: Homo sapiens
Source: CollecTRI2
Regulator class: DNA-binding transcription factor
Content: signed links from curated resources and from text mining of abstracts (ExTRI2); counts in brackets are statements of an increase or a decrease

Activated targets (61):
- ABCB1 (ATP binding cassette subfamily B member 1): ExTRI2; PMID 28323030
- ACADL (acyl-CoA dehydrogenase long chain): ExTRI2; PMID 27819350
- ACADM (acyl-CoA dehydrogenase medium chain): ExTRI2; PMID 27819350
- ANG (angiogenin): ExTRI2; PMID 18621714
- ANGPT2 (angiopoietin 2): ExTRI2, TRRUST, GEREDB (3 up, 1 down); PMID 20213583, 18621714, 32508532, 19185813, 37428914, 21667821, 34272244
- BGLAP (bone gamma-carboxyglutamate protein): ExTRI2 (2 up, 0 down); PMID 23815774, 24122419
- BMP4 (bone morphogenetic protein 4): ExTRI2; PMID 23645207
- CCND1 (cyclin D1): ExTRI2; PMID 25069037
- CDH2 (cadherin 2): ExTRI2 (3 up, 0 down); PMID 25216525, 23919841, 32958704, 35117893
- CDKN2B (cyclin dependent kinase inhibitor 2B): ExTRI2; PMID 31396359
- CPT1B (carnitine palmitoyltransferase 1B): ExTRI2; PMID 27819350
- CTNNB1 (catenin beta 1): ExTRI2, GEREDB (3 up, 0 down); PMID 19540201, 24122419
- CXCR4 (C-X-C motif chemokine receptor 4): ExTRI2, GEREDB, NTNU Curated (7 up, 0 down); PMID 18187037, 35637250, 19185813, 21514778, 20043076, 27634875
- DES (desmin): ExTRI2, GEREDB (2 up, 0 down); PMID 17506979
- DKK2 (dickkopf Wnt signaling pathway inhibitor 2): ExTRI2; PMID 28253399
- DLL4 (delta like canonical Notch ligand 4): ExTRI2, GEREDB, NTNU Curated (16 up, 0 down); PMID 18545664, 16678147, 20238301, 29380370, 35637250, 19185813, 21667821, 26808710 and 3 more
- ECE1 (endothelin converting enzyme 1): ExTRI2 (3 up, 0 down); PMID 25179465
- EGFL7 (EGF like domain multiple 7): ExTRI2; PMID 25540418
- EPHB1 (EPH receptor B1): ExTRI2; PMID 23815774
- ERG (ETS transcription factor ERG): ExTRI2; PMID 25540418
- FA2H (fatty acid 2-hydroxylase): ExTRI2; PMID 36274060
- FLI1 (Fli-1 proto-oncogene, ETS transcription factor): ExTRI2; PMID 25540418
- FLT4 (fms related receptor tyrosine kinase 4): ExTRI2; PMID 21909098
- FOXP2 (forkhead box P2): ExTRI2; PMID 33934370
- GCG (glucagon): ExTRI2; PMID 26530152
- GLI1 (GLI family zinc finger 1): ExTRI2; PMID 29465790
- HAND1 (heart and neural crest derivatives expressed 1): ExTRI2, TFactS, GEREDB (2 up, 0 down); PMID 19170063
- HES5 (hes family bHLH transcription factor 5): ExTRI2; PMID 11562355
- HEY2 (hes related family bHLH transcription factor with YRPW motif 2): ExTRI2, GEREDB, NTNU Curated (7 up, 0 down); PMID 18545664, 26808710, 24608096
- HK2 (hexokinase 2): ExTRI2; PMID 28433696
- ITGB1 (integrin subunit beta 1): ExTRI2 (6 up, 0 down); PMID 27654511, 21640215, 25289898
- ITGB3 (integrin subunit beta 3): ExTRI2, GEREDB (6 up, 0 down); PMID 18579532, 35637250, 19372730, 19185813, 23489927
- MESP1 (mesoderm posterior bHLH transcription factor 1): ExTRI2; PMID 11562355
- MESP2 (mesoderm posterior bHLH transcription factor 2): ExTRI2; PMID 11562355
- MMP2 (matrix metallopeptidase 2): ExTRI2 (4 up, 0 down); PMID 29465790, 20803080, 23919841, 35117893
- MMP9 (matrix metallopeptidase 9): ExTRI2 (2 up, 0 down); PMID 20803080, 35117893
- MYOD1 (myogenic differentiation 1): ExTRI2 (3 up, 0 down); PMID 17506979
- NOTCH1 (notch receptor 1): ExTRI2 (4 up, 0 down); PMID 33338479, 11562355, 16678147
- PHEX (phosphate regulating endopeptidase X-linked): ExTRI2; PMID 37162896
- PITX2 (paired like homeodomain 2): ExTRI2; PMID 28253399
- PRKAR1A (protein kinase cAMP-dependent type I regulatory subunit alpha): ExTRI2; PMID 11943768
- PROX1 (prospero homeobox 1): ExTRI2 (2 up, 0 down); PMID 24647631, 26214525, 18581954
- RUNX2 (RUNX family transcription factor 2): ExTRI2 (2 up, 0 down); PMID 27858057, 23815774
- SERPINE1 (serpin family E member 1): ExTRI2, NTNU Curated (6 up, 1 down); PMID 16456100, 32821143
- SHH (sonic hedgehog signaling molecule): ExTRI2; PMID 29465790
- SIX1 (SIX homeobox 1): ExTRI2; PMID 36961205
- SLC2A4 (solute carrier family 2 member 4): ExTRI2 (3 up, 0 down); PMID 32821143, 35532201
- SNAI1 (snail family transcriptional repressor 1): ExTRI2 (2 up, 0 down); PMID 29465790, 30302523
- SPP1 (secreted phosphoprotein 1): ExTRI2 (3 up, 0 down); PMID 27858057, 24700685, 24122419
- TAL1 (TAL bHLH transcription factor 1, erythroid differentiation factor): ExTRI2; PMID 25540418
- TBX1 (T-box transcription factor 1): ExTRI2; PMID 12533514
- TEK (TEK receptor tyrosine kinase): ExTRI2 (2 up, 0 down); PMID 37414529, 25202984
- TFAM (transcription factor A, mitochondrial): ExTRI2; PMID 22098677, 21270254
- TGFB1 (transforming growth factor beta 1): GEREDB; PMID 16456100
- UCP1 (uncoupling protein 1): ExTRI2 (3 up, 0 down); PMID 32821143
- VEGFA (vascular endothelial growth factor A): ExTRI2 (3 up, 0 down); PMID 24647631, 23815774, 20060810
- VIM (vimentin): ExTRI2 (2 up, 1 down); PMID 29465790, 24700112, 32958704, 35117893, 25486430
- VWF (von Willebrand factor): ExTRI2; PMID 25540418
- WNT10B (Wnt family member 10B): ExTRI2; PMID 19244248
- WNT4 (Wnt family member 4): ExTRI2 (3 up, 0 down); PMID 23645207, 30633332, 35716761
- WNT5A (Wnt family member 5A): ExTRI2; PMID 19424602

Repressed targets (26):
- ACTA1 (actin alpha 1, skeletal muscle): ExTRI2; PMID 25486430
- ADIPOQ (adiponectin, C1Q and collagen domain containing): ExTRI2; PMID 15277530
- BAX (BCL2 associated X, apoptosis regulator): ExTRI2 (1 up, 1 down); PMID 26113535, 27336949
- BCL2 (BCL2 apoptosis regulator): ExTRI2; PMID 27336949
- CASP3 (caspase 3): ExTRI2 (1 up, 1 down); PMID 26113535, 27336949
- CASP9 (caspase 9): ExTRI2; PMID 26113535
- CDH1 (cadherin 1): ExTRI2 (0 up, 7 down); PMID 24700112, 20460685, 29465790, 31900457, 27292262, 25413006, 35117893, 25486430
- CDKN1B (cyclin dependent kinase inhibitor 1B): ExTRI2; PMID 26113535
- CEBPA (CCAAT enhancer binding protein alpha): ExTRI2; PMID 15277530
- CEBPB (CCAAT enhancer binding protein beta): ExTRI2 (0 up, 3 down); PMID 27819350, 19244248
- CTNND1 (catenin delta 1): ExTRI2, NTNU Curated (0 up, 9 down); PMID 20460685, 29216867, 23614500
- CXCL12 (C-X-C motif chemokine ligand 12): ExTRI2; PMID 37154714
- DCTN6 (dynactin subunit 6): ExTRI2; PMID 25069037
- FABP4 (fatty acid binding protein 4): ExTRI2; PMID 15277530
- FOXO3 (forkhead box O3): ExTRI2 (0 up, 2 down); PMID 25069037
- GLS2 (glutaminase 2): ExTRI2; PMID 31652551
- HEY1 (hes related family bHLH transcription factor with YRPW motif 1): ExTRI2, GEREDB (1 up, 1 down); PMID 19244248
- ICAM1 (intercellular adhesion molecule 1): ExTRI2 (0 up, 4 down); PMID 30994379
- IHH (Indian hedgehog signaling molecule): ExTRI2; PMID 37162896
- MAPK1 (mitogen-activated protein kinase 1): ExTRI2; PMID 27214551
- NOG (noggin): ExTRI2; PMID 26824865
- PDGFB (platelet derived growth factor subunit B): ExTRI2 (1 up, 1 down); PMID 21667821, 23815774, 37555328
- PPARG (peroxisome proliferator activated receptor gamma): ExTRI2; PMID 32821143
- RSPO3 (R-spondin 3): ExTRI2; PMID 37154714
- SLTM (SAFB like transcription modulator): ExTRI2; PMID 35365752
- TP53 (tumor protein p53): ExTRI2; PMID 26113535

Targets with no sign in the literature, given a positive sign by the database's default rules (30):
- PAX1 (paired box 1): GEREDB; PMID 10364424
- CDH11 (cadherin 11): ExTRI2; PMID 32958704
- ITGB5 (integrin subunit beta 5): ExTRI2; PMID 18579532
- KDR (kinase insert domain receptor): ExTRI2, NTNU Curated; PMID 22167188
- PLXND1 (plexin D1): ExTRI2; PMID 30376688
- GJA4 (gap junction protein alpha 4): ExTRI2; PMID 21515254, 22306086
- NRP1 (neuropilin 1): ExTRI2; PMID 31062503
- ADAM12 (ADAM metallopeptidase domain 12): ExTRI2; PMID 34731528
- CDKN2A (cyclin dependent kinase inhibitor 2A): ExTRI2; PMID 34634809
- NFE2L2 (NFE2 like bZIP transcription factor 2): ExTRI2; PMID 34858542
- EGFR (epidermal growth factor receptor): ExTRI2; PMID 24406047
- EFNB2 (ephrin B2): ExTRI2; PMID 11562355
- LFNG (LFNG O-fucosylpeptide 3-beta-N-acetylglucosaminyltransferase): ExTRI2; PMID 11562355
- FN1 (fibronectin 1): ExTRI2; PMID 18579532
- ANGPTL2 (angiopoietin like 2): ExTRI2; PMID 32170602
- ST8SIA1 (ST8 alpha-N-acetyl-neuraminide alpha-2,8-sialyltransferase 1): ExTRI2; PMID 25109336
- BMP2 (bone morphogenetic protein 2): ExTRI2; PMID 11585339
- ZEB1 (zinc finger E-box binding homeobox 1): ExTRI2; PMID 27292262
- COL4A1 (collagen type IV alpha 1 chain): ExTRI2; PMID 17506979
- SOX10 (SRY-box transcription factor 10): ExTRI2; PMID 30376688
- HIF1A (hypoxia inducible factor 1 subunit alpha): ExTRI2; PMID 31367258
- TWIST1 (twist family bHLH transcription factor 1): ExTRI2; PMID 30376688
- COL4A2 (collagen type IV alpha 2 chain): ExTRI2; PMID 17506979
- PECAM1 (platelet and endothelial cell adhesion molecule 1): ExTRI2; PMID 30376688
- CRABP1 (cellular retinoic acid binding protein 1): ExTRI2; PMID 30376688
- STC1 (stanniocalcin 1): ExTRI2; PMID 35392966
- HMOX1 (heme oxygenase 1): ExTRI2; PMID 34858542
- DLL1 (delta like canonical Notch ligand 1): ExTRI2, GEREDB; PMID 11562355
- PDGFRB (platelet derived growth factor receptor beta): ExTRI2; PMID 23378344
- TJP1 (tight junction protein 1): ExTRI2; PMID 26904714
